Type: chemical
Organism: Homo sapiens

Targets:
1. [this chemical] up-regulates NR3C1 by chemical activation. PMID 11777359, PMID 13760840, PMID 8335191, PMID 8342904

Regulator: prednisolone
Identifier: CHEBI:8378